An enzyme

Reaction
neryl diphosphate + H2O = nerol + diphosphate

Reactions in KEGG
Neryl diphosphate + H2O <=> Nerol + Diphosphate (R12672)

Substrates
neryl diphosphate; H2O

Products
nerol; diphosphate

The enzyme described above: neryl diphosphate diphosphatase
EC 3.1.7.13
Class: Hydrolases > Acting on ester bonds > Diphosphoric-monoester hydrolases
Systematic name: neryl-diphosphate diphosphohydrolase
Also called: NES (gene name); nerol synthase

Comment
The enzyme, characterized from Glycine max (soybeans), is specific for neryl diphosphate.

Orthologs
neryl diphosphate diphosphatase (NES, K24668)

History
EC 3.1.7.13 created 2020 as EC 3.7.1.27, transferred 2021 to EC 3.1.7.13

References
Zhang M et al. Identification and characterization of a novel monoterpene synthase from soybean restricted to neryl diphosphate precursor. PLoS One 8:e75972 (2013) PMID:24124526
